enabled by prps1a Drer
Organism: Danio rerio
Type: Gene Ontology causal activity model

Activities:
1. activity of prps1a [mutant phenotype: PMID 32243675]
   part of: actin filament bundle organization [PMID 32243675]

Gene products: prps1a